# Il5
Organism: Mus musculus
Protein name: Interleukin-5

Receptors in cell-cell communication lists:
Il5ra (Interleukin-5 receptor subunit alpha): listed by Baccin 2020, Cain 2020, CellTalkDB, ConnectomeDB2025, NicheNet v1, OmniPath ligrecextra, Skelly 2018, Yuzwa 2016; stimulation; Interleukin; secreted ligand; curators' verdict: not expressed; PMID 31017107, 10880230, 1732409, 7721873, 10823900, 8567620, 11748263, 22528658, 1495999, 22153509, 7957082, 1833065, 23331499
Csf2rb (Cytokine receptor common subunit beta): listed by Cain 2020, CellTalkDB, ConnectomeDB2025, Ding 2016, NicheNet v1, OmniPath ligrecextra, Yuzwa 2016; inferred from the human pair; stimulation; PMID 8496674, 11748263, 1495999, 1833065, 7957082
Csf2ra (Granulocyte-macrophage colony-stimulating factor receptor subunit alpha): listed by LIANA mouse consensus, NicheNet v1; predicted
Csf2rb2 (Interleukin-3 receptor class 2 subunit beta): listed by Baccin 2020, OmniPath ligrecextra; stimulation; Interleukin; secreted ligand; curators' verdict: not expressed; PMID 1495999, 1833065, 7957082, 11748263
Csf2rb+Il5ra: listed by LIANA mouse consensus
Il3ra (Interleukin-3 receptor subunit alpha): listed by NicheNet v1; predicted
Il5ra+Csf2rb: listed by CellChatDB v2; IL4 signalling; secreted signaling; KEGG: mmu04060
Pik3cb (Phosphatidylinositol 4,5-bisphosphate 3-kinase catalytic subunit beta isoform): listed by NicheNet v1; predicted
Ptpn6 (Tyrosine-protein phosphatase non-receptor type 6): listed by NicheNet v1; predicted